Model: The kinase IKK may activate Htt degradation by a mammalian version of the yeast Cvt pathway
Does Huntingtin play a role in selective macroautophagy?. Joan S Steffan. Cell Cycle. 2010 Sep 1;9(17):3401-3413. PMC3047613, Figure 2

Model: The kinase IKK may activate Htt degradation by a mammalian version of the yeast Cvt pathway. The kinase IKK, activated by inflammatory stimuli, insulin signaling, DNA damage and oxidative stress pathways,,–,, Rheb and by PINK/parkin,, phosphorylates Htt S13 and activates Htt acetylation by CBP/p300 and caspase cleavage, targeting the amino-terminal fragments of Htt for degradation by the proteasome and lysosome. IKK reduces interaction of Bcl-xL/Bcl-2 with Beclin-1,,, thereby priming activation of both starvation-induced and the proposed mammalian Cvt macroautophagic pathways. IKK activates JNK1 and CBP/p300 to increase levels of p62/SQSTM1,,,,, required for the Cvt pathway and AMPK which may then activate starvation-induced macroautophagy as a compensatory feedback mechanism. Mutant Htt expression activates IKK. The proposed mammalian Cvt pathway, activated by CBP/p300 or inhibition of Sirt1 by nicotinamide, may be involved in vesicle-mediated degradation of phosphorylated/acetylated Htt N-terminal fragments by the lysosome. With aging and mutant Htt expression, the proteasome and this Cvt-like mechanism of autophagy may become impaired, and this loss of function may be compensated for by activation of starvation/rapamycin/AMPK/Sirt1-induced macroautophagy.

Candidate Homo sapiens genes, from OCR of the figure and alias matching: RHEB, CDK5, HT, HTT, SIRT1
